Organism: Drosophila melanogaster
Source: DroID transcription factor to gene interactions

Targets from REDfly-18-JAN-11 (6):
Ser, dpp, eve, Dll, oc, slp1

Transcription factor: pan (pangolin)
